MNXR144296: carboxylesterase

Reaction: 3-(2,2-dichlorovinyl)-2,2-dimethylcyclopropanecarboxylic acid + alpha-R,S-Cyano-(3-phenoxyphenyl)methyl alcohol = cypermethrin + H2O
Not balanced or not checked.
EC numbers: 3.1.1.1 (carboxylesterase)

The same reaction in each source database:
- SABIO-RK 10044: H2O + alpha-Cypermethrin = alpha-R,S-Cyano-(3-phenoxyphenyl)methyl alcohol + cis-Dichlorochrysanthemic acid
